Ibrexafungerp (USAN)
KEGG drug D11544

## Properties
* Formula: C44H67N5O4
* Exact mass: 729.5193
* Mol weight: 730.03

## Efficacy
* Antifungal, Cell wall biosynthesis inhibitor

## Targets
* beta-1,3-glucan synthase

## Pathways of the targets
* Starch and sucrose metabolism (ko00500)

## Classification
* Anatomical Therapeutic Chemical (ATC) classification > J ANTIINFECTIVES FOR SYSTEMIC USE > J02 ANTIMYCOTICS FOR SYSTEMIC USE > J02A ANTIMYCOTICS FOR SYSTEMIC USE > J02AX Other antimycotics for systemic use > J02AX07 Ibrexafungerp

## Comment
* Treatment of invasive fungal infections due to Candida spp. or Aspergillus spp.
* ATC code: J02AX07
* Chemical structure group: DG03047

## Cross-references
* CAS: 1207753-03-4
* PubChem: 384585520
